FruR regulon
Citrobacter koseri ATCC BAA-895, RegPrecise 3

Biological process: Central carbohydrate metabolism
Effector: Fructose-1-phosphate; Fructose-1,6-diphosphate
Regulator family: LacI
Regulator locus tag: CKO_03297
Regulog: FruR - Enterobacteriales
Regulator type: Transcription factor
Regulation mode: activator (repressor)
Size: 49 genes in 22 operons
Method: comparative genomics reconstruction; positions are relative to the first gene's start codon

Regulated operons:
Operon icdA
  Site: GCTGAATCGCTCAACC at -247 (score 3.9)
  icdA (CKO_01835): Isocitrate dehydrogenase [NADP] (EC 1.1.1.42)
Operon fruB-fruK-fruA
  Site: CTTGAAACGTTTCAGC at 26 (score 5.1)
  fruB (CKO_00613): Fructose-specific phosphocarrier protein HPr (EC 2.7.1.69) / PTS system, fructose-specific IIA component (EC 2.7.1.69)
  fruK (CKO_00614): 1-phosphofructokinase (EC 2.7.1.56)
  fruA (CKO_00615): PTS system, fructose-specific IIB component (EC 2.7.1.69) / PTS system, fructose-specific IIC component (EC 2.7.1.69)
Operon pfkA
  Site: CCTGAATCAATTCAGC at -128 (score 5.1)
  pfkA (CKO_03085): 6-phosphofructokinase (EC 2.7.1.11)
Operon pckA
  Site: GGTGAATCGATATTTT at -287 (score 4)
  pckA (CKO_04825): Phosphoenolpyruvate carboxykinase [ATP] (EC 4.1.1.49)
Operon pykF
  Site: CTTGAATGGTTTCAGC at -221 (score 4.9)
  pykF (CKO_01709): Pyruvate kinase (EC 2.7.1.40)
Operon ppsA
  Site: GCTTGAACGATTCACC at -102 (score 4.6)
  ppsA (CKO_01725): Phosphoenolpyruvate synthase (EC 2.7.9.2)
Operon glk
  Site: GCTGAAACGATAAAGT at -134 (score 4.9)
  glk (CKO_00412): Glucokinase (EC 2.7.1.2)
Operon nirB-nirD
  Site: GCTGAATCGTTAAGGT at -47 (score 4.6)
  nirB (CKO_04789): Nitrite reductase [NAD(P)H] large subunit (EC 1.7.1.4)
  nirD (CKO_04790): Nitrite reductase [NAD(P)H] small subunit (EC 1.7.1.4)
Operon manX-manY-manZ
  Site: TCTGAATCGATTCGAG at -80 (score 4)
  manX (CKO_01161): PTS system, mannose-specific IIA component (EC 2.7.1.69) / PTS system, mannose-specific IIB component (EC 2.7.1.69)
  manY (CKO_01160): PTS system, mannose-specific IIC component (EC 2.7.1.69)
  manZ (CKO_01159): PTS system, mannose-specific IID component (EC 2.7.1.69)
Operon ptsH-ptsI-crr
  Site: GCTGAATCGATTTAAT at -219 (score 5.1)
  ptsH (CKO_00377): PTS family, Hpr protein, phosphohistidinoprotein-hexose phosphotransferase
  ptsI (CKO_00376): Phosphoenolpyruvate-protein phosphotransferase of PTS system (EC 2.7.3.9)
  crr (CKO_00375): PTS system, glucose-specific IIA component (EC 2.7.1.69)
Operon epd-pgk-fbaA
  Site: GCTGAAGCGTTTCAGT at -137 (score 5.4)
  epd (CKO_04297): D-erythrose-4-phosphate dehydrogenase (EC 1.2.1.72)
  pgk (CKO_04296): Phosphoglycerate kinase (EC 2.7.2.3)
  fbaA (CKO_04295): Fructose-bisphosphate aldolase class II (EC 4.1.2.13)
Operon nuoA-nuoB-nuoD-nuoE-nuoF-nuoG-nuoH-nuoI-nuoJ-nuoK-nuoL-nuoM-nuoN
  Site: ACGGACACGATTCAAC at -283 (score 3.6)
  nuoA (CKO_00508): NADH dehydrogenase I chain A
  nuoB (CKO_00509): NADH dehydrogenase I chain B
  nuoD (CKO_00510): NADH dehydrogenase I chain C,D
  nuoE (CKO_00511): NADH dehydrogenase I chain E
  nuoF (CKO_00512): NADH dehydrogenase I chain F
  nuoG (CKO_00513): NADH dehydrogenase I chain G
  nuoH (CKO_00514): NADH dehydrogenase I chain H
  nuoI (CKO_00515): NADH dehydrogenase I chain I
  nuoJ (CKO_00516): NADH dehydrogenase I chain J
  nuoK (CKO_00517): NADH dehydrogenase I chain K
  nuoL (CKO_00518): NADH dehydrogenase I chain L
  nuoM (CKO_00519): NADH dehydrogenase I chain M
  nuoN (CKO_00520): NADH dehydrogenase I chain N
Operon mtlA
  Site: AGTTGAACGATTCAGT at -120 (score 4.1)
  mtlA (CKO_05054): mannitol-specific PTS system, IIABC components
Operon crp
  Site: GCTGAAGCGAGACACC at -227 (score 4.3)
  crp (CKO_04777): Catabolite gene activator (cAMP receptor protein), CRP family
Operon aroP
  Site: TCTGAACCGATTCAAC at -303 (score 4.4)
  aroP (CKO_03262): Aromatic amino acid transport protein AroP
Operon ppc
  Site: GCTGAACCGATTTCGC at -166 (score 4.1)
  ppc (CKO_03038): Phosphoenolpyruvate carboxylase (EC 4.1.1.31)
Operon aceB-aceA-aceK
  Site: CCTAAAGCGTTTCAGC at -250 (score 4.8)
  aceB (CKO_03906): Malate synthase (EC 2.3.3.9)
  aceA (CKO_03905): Isocitrate lyase (EC 4.1.3.1)
  aceK (CKO_03904): Isocitrate dehydrogenase phosphatase (EC 2.7.11.5)/kinase (EC 3.1.3.-)
Operon adhE
  Site: GCTGAAAGGTGTCAGC at -265 (score 4.6)
  adhE (CKO_01318): Alcohol dehydrogenase (EC 1.1.1.1); Acetaldehyde dehydrogenase (EC 1.2.1.10)
Operon tpiA
  Site: GTTGAACCGATTAAGC at -183 (score 4.6)
  tpiA (CKO_03079): Triosephosphate isomerase (EC 5.3.1.1)
Operon pdhR-aceE-aceF
  Site: GTTGAATCGGTTCAGA at -253 (score 4.5)
  pdhR (CKO_03260): Transcriptional repressor for pyruvate dehydrogenase, GntR family
  aceE (CKO_03259): Pyruvate dehydrogenase E1 component (EC 1.2.4.1)
  aceF (CKO_03258): Dihydrolipoamide acetyltransferase component of pyruvate dehydrogenase complex (EC 2.3.1.12)
Operon gapA-yeaD
  Site: ATTGACACGATTCCGC at -87 (score 3.7)
  gapA (CKO_01800): NAD-dependent glyceraldehyde-3-phosphate dehydrogenase (EC 1.2.1.12)
  yeaD (CKO_01801): Aldose 1-epimerase family protein YeaD
Operon gpmM-yibP
  Site: ATTTTATCGATTCAGC at -87 (score 4.1)
  gpmM (CKO_05070): 2,3-bisphosphoglycerate-independent phosphoglycerate mutase (EC 5.4.2.1)
  yibP (CKO_05071): murein hydrolase
